Relations of Homo sapiens IQCH-AS1 in Comparative Toxicogenomics Database, through Pathway Commons

IQCH-AS1 is affected by Aflatoxin B2 alpha [PMID 30157460]; Nicotine [PMID 28065790]; aristolochic acid A [PMID 33212167]; benzo[a]pyrene [PMID 30157460, 32234424]; flavouring agent [PMID 28065790]; glycerol [PMID 28065790]; methylmercury chloride [PMID 28001369, 34089799]; nickel atom [PMID 24768652, 25583101]; propane-1,2-diol [PMID 28065790]; valproic acid [PMID 25979313].